HNF1A (Homo sapiens): relations recorded in Comparative Toxicogenomics Database
This database curates links between chemicals and genes. Its gene-to-gene pairs are inferred by rule, often only because both genes are linked to the same chemical, so the cited papers may not show a direct effect.

HNF1A controls expression of AQP9 [PMID 25953102]; UGT1A1 [PMID 23401472].
HNF1A has its expression controlled by HNF4A [PMID 32687838]; IL6.
HNF1A has its state changed by CYP3A4 [PMID 18188457, 19487251]; HSD11B1 [PMID 18188457, 21453287]; SLCO1B1 [PMID 16534140, 18188457, 31299240]; SLCO1B3 [PMID 16534140, 18188457, 31299240].
HNF1A is affected by (+)-isolariciresinol [PMID 35755389]; 5-azacytidine [PMID 25953102]; 5-fluorouracil [PMID 34151400]; Mercury [PMID 16823088]; N,N,N',N'-tetrakis(2-pyridylmethyl)ethylenediamine [PMID 19637192]; N-acetylsphingosine [PMID 31385618, 33959992]; Resveratrol [PMID 21163946]; Zinc deficiency [PMID 19637192]; aflatoxin B1 [PMID 22100608, 30157460]; all-trans-retinoic acid [PMID 30709899]; anthra[1,9-cd]pyrazol-6(2H)-one [PMID 33959992]; baicalin [PMID 32687838]; benzo[a]pyrene [PMID 27901495, 32234424]; butanal [PMID 26079696]; caffeine [PMID 35688186]; carbamazepine [PMID 24752500]; carmustine [PMID 15980968]; cisplatin [PMID 18656965, 27392435]; dexamethasone [PMID 17978169, 18188457]; diclofenac [PMID 24752500]; ethanol [PMID 27989594]; gold molecular entity [PMID 34973136]; oltipraz [PMID 31385618, 33959992]; paracetamol [PMID 29067470, 31385618, 33959992]; perfluorooctanoic acid [PMID 22609092, 25868421].
HNF1A is affected by propanal [PMID 26079696]; prothioconazole [PMID 35048155]; rimonabant [PMID 31981244]; salvianolic acid B [PMID 27989594]; silicon dioxide [PMID 23623845]; sodium arsenite [PMID 29301061, 33939924, 37682722]; testosterone [PMID 33359661]; thymoquinone [PMID 32112862]; trichlorfon [PMID 20143881]; urethane [PMID 28818685]; ursodeoxycholic acid [PMID 18188457]; valproic acid [PMID 29154799].
HNF1A is in a complex with CAPRIN1; EP300; HNF4A; NR3C1; SLC4A2.